PPM1A: pathway-derived functional interactions
Reactome functional interaction network. Organism: Homo sapiens.

PPM1A acts on [activation, same complex, shared input] SMAD2, SMAD3.
PPM1A acts on [activation] SMAD1, SMAD5, SMAD9.
PPM1A acts on [catalysis] PRKAA1, PRKAA2, PRKAB1, PRKAB2, PRKAG1, PRKAG2, PRKAG3.
PPM1A is functionally linked, without direction, to [same complex, shared input] SMAD4.